Enzyme: thioredoxin-disulfide reductase (factor 420-dependent)
EC 1.8.98.8
Also called: F420-dependent thioredoxin-disulfide reductase; deazaflavin-dependent flavin-containing thioredoxin reductase; (coenzyme F420)-dependent thioredoxin-disulfide reductase

[Reactions in KEGG]
- Thioredoxin + Coenzyme F420 <=> Thioredoxin disulfide + Reduced coenzyme F420 (R13529)

[Orthologs]
- thioredoxin-disulfide reductase (factor 420-dependent) (K28388)
